Causal activity model. Organism: Homo sapiens, Vertebrata.

1. G protein-coupled receptor activity, enabled by ADGRG2 [PMID 35982227]
   input: GNAS [PMID 34234254]
   occurs in: apical plasma membrane (part of efferent duct) [PMID 32314195]
   part of: spermatid development (part of adenylate cyclase-activating G protein-coupled receptor signaling pathway) [PMID 29393851]
   small-molecule activator (+): dehydroepiandrosterone
   directly positively regulates (+) step 2 (GNAS G protein activity) [PMID 37963465]
2. G protein activity, enabled by GNAS [PMID 17110384]
   occurs in: cytoplasmic side of plasma membrane [PMID 12135370]
   part of: adenylate cyclase-activating G protein-coupled receptor signaling pathway [PMID 17110384]
   directly positively regulates (+) step 3 (ADCY6 adenylate cyclase activity) [PMID 17110384]
3. adenylate cyclase activity, enabled by ADCY6 [PMID 17916776, PMID 23842570]
   output: 3',5'-cyclic AMP [PMID 17916776, PMID 23842570]
   part of: adenylate cyclase-activating G protein-coupled receptor signaling pathway [PMID 17110384]

Gene products: ADCY6, ADGRG2, GNAS

Model: ADGRG2-mediated signaling G-alpha-s ("stimulatory", activating adenylate cyclase) following activation by dehydroepiandrosterone (Human).